Pathway figure: Mechanism of B7-H4 action in islet transplantation
Paper: B7-H4 Pathway in Islet Transplantation and β-Cell Replacement Therapies. Xiaojie Wang, et al. J Transplant. 2011;2011:418902. PMC3196026, Figure 3

Caption: The mechanism of B7-H4 action in islet transplantation. Interaction between B7-H4 and an unknown receptor on activated T cells leads to a series of intracellular signalling cascades that result in improved allograft survival. B7-H4 protects allograft rejection through deletional and nondeletional mechanisms. It can limit cytotoxic CD8+ proliferation and transcription of granzyme B. It also reduces the Th1 response which may facilitate generation of suppressive Foxp3+ Tregs. The combination of controlling activated T-cell proliferation and promoting regulatory T-cell subsets results in enhanced allograft survival and induction of donor-specific tolerance.
